UDP-N,N'-diacetylbacillosamine biosynthesis

Source: MetaCyc pathway diagram

Processes:
1. UDP-N-acetyl-α-D-glucosamine => H2O + UDP-2-acetamido-2,6-dideoxy-α-D-xylo-hex-4-ulose
   catalysed by: PglD; UDP-N-acetylglucosamine 4,6-dehydratase; WbpM [plasma membrane]; PglF
2. glu + UDP-2-acetamido-2,6-dideoxy-α-D-xylo-hex-4-ulose => UDP-N-acetylbacillosamine + 2-oxoglutarate
   catalysed by: PglC; PglE
3. UDP-N-acetylbacillosamine + acetyl-CoA => H+ + coenzyme A + UDP-N,N'-diacetylbacillosamine
   catalysed by: PglB; PglD

Identifier: PWY-7028
